# Rsp5p/Bul2 ubiquitin ligase complex
Organism: Saccharomyces cerevisiae S288C
Source: CYC2008 curated catalogue

Subunits:
- BUL2
- RSP5

Method: Two-hybrid,Affinity Capture-Western
References: PMID 9931424